Schematic simplified demonstration of the main mechanisms supposed to be involved in fatty acid and TNF family interaction at different levels of colon epithelial cell organisation
Interaction of Dietary Fatty Acids with Tumour Necrosis Factor Family Cytokines during Colon Inflammation and Cancer. Jiřina Hofmanová, et al. Mediators Inflamm. 2014;2014:848632. PMC4021685, Figure 1

Schematic simplified demonstration of the main mechanisms supposed to be involved in fatty acid and TNF family interaction at different levels of colon epithelial cell organisation. Fibre fermentation product butyrate is transported by SMCT into the cells, where it may inhibit histone deacetylation, activate transcription factor PPARγ, inhibit NFκB, and affect ΔΨmt and expression and balance of pro- and antiapoptotic members of Bcl-2 family proteins. Dietary PUFAs of the n-6 (LA, AA-plant oils) and n-3 series and (EPA and DHA, fish and algal oils) transported into the cells by FAT/CD36 are stored in lipid droplets in TAG form or incorporated into plasma and mitochondrial membrane lipids thus modulating composition and structure of lipid rafts and caveolae. PUFAs are released from membrane phospholipids by PLA2 and metabolized by COX and LOX enzymes to various types of products such as LTs and PGs. PUFAs can also modulate ceramide production and their metabolism is source of ROS and RNS and induces lipid peroxidation. Incorporation of PUFAs into mitochondrial cardiolipins influences mitochondrial metabolism and induction of apoptosis. EPA and DHA activate PPARγ and inhibit NFκB, thus suppressing iNOS expression and RNS production. TNF family cytokines TNF-α, TRAIL, and FasL bind to their receptors TNFR1 and 2, DR4 and DR5, or FasR (CD95), respectively. Programmed cell death is regulated by formation of DISC consisting of FADD and procaspase-8, whose activation may be inhibited by cFLIP. Cleavage of Bid protein to tBid mediates connection between extrinsic and intrinsic (mitochondrial) apoptotic pathway. Changes in mitochondria (involving cardiolipin modulation), mitochondrial transition pore opening, decrease of ΔΨmt, and production of ROS influence the activation of pro- and antiapoptotic proteins of the Bcl-2 family and release of proapoptotic proteins (e.g., cytochrome c) into the cytosol. Subsequent activation of caspase-9 and caspase-3, cleavage of PARP, and execution of apoptosis can be inhibited by IAPs. TNF-α activates NFκB via pathway involving TRADD, RIP, TRAF2, and IKK proteins. The interaction between epithelial cells and cells of immune system, which are the source of inflammatory mediators (IFNγ, IL, and PGE2), is also indicated. The dashed arrows-simplified signalling pathways. AA: arachidonic acid; cFLIP: FLICE-like inhibitory protein; COX: cyclooxygenase; ΔΨmt: mitochondrial membrane potential; DHA: docosahexaenoic acid; DISC: death-inducing signaling complex; DR: death receptor; EPA: eicosapentaenoic acid; FADD: Fas-associated DD protein; FasL: Fas ligand; FasR: Fas receptor; FAT/CD36: fatty acid translocase; IAPs: inhibitor of apoptosis proteins; IKK: inhibitor of NFκB kinase; IFNγ: interferonγ; IL: interleukin; iNOS: inducible nitric oxide synthase; LA: linoleic acid; LOX: lipoxygenase; LT: leukotrienes; NF-κB: nuclear factor κB; PARP: poly-ADP ribose polymerase; PG: prostaglandins; PGE2: prostaglandin E2; PLA2: phospholipase A2; PPARγ: peroxisome proliferator-activated receptor γ; PUFA: polyunsaturated fatty acids; RIP: receptor-interacting protein; RNS: reactive nitrogen species; ROS: reactive oxygen species; SMCT: sodium-coupled monocarboxylate transporters; TNF: tumor necrosis factor; TNFR: tumor necrosis factor receptor; TRADD: TNFR1-associated death domain protein; TRAF2: TNF receptor-associated factor 2; TRAIL: tumour necrosis factor-related apoptosis-inducing ligand.

Candidate Homo sapiens genes, from OCR of the figure and alias matching: IFNG, TNF, TRADD, FADD, TRAF2, LOX, BID
